CD3E: pathway-derived functional interactions
Reactome functional interaction network. Organism: Homo sapiens.

- CD3E acts on [activation, catalysis, inhibition] PTPN11.
- CD3E acts on [activation, catalysis, same reaction] GRAP2, LAT, LCP2.
- CD3E acts on [activation, catalysis] PRKCQ.
- CD3E acts on [activation, same complex, shared input] CBL.
- CD3E acts on [activation, same reaction] ITK, VAV1.
- CD3E acts on [activation] DBNL, FYB1, IL2, IL2RA, IL2RB, IL2RG, JUN, MAP4K1, SHC1.
- CD3E acts on [catalysis] PLCG1.
- CD3E acts on and is acted on by [activation, catalysis] CSK, PAG1, PTPN6.
- CD3E acts on and is acted on by [activation, same reaction] CD28, CD80, CD86.
- CD3E acts on and is acted on by [catalysis, same complex, shared input] CD247, CD3D, CD3G, CD4, HLA-DPA1, HLA-DPB1, HLA-DQA1, HLA-DQA2, HLA-DQB1, HLA-DQB2, HLA-DRA, HLA-DRB1, HLA-DRB3, HLA-DRB4, HLA-DRB5, LCK, TRAC, TRAV19, TRAV29DV5, TRAV8-4, TRBC1, TRBV12-3, TRBV7-9, ZAP70.
- CD3E acts on and is inhibited (-) by [activation, inhibition, same complex, same reaction, shared input] JAK2.
- CD3E acts on and is inhibited (-) by [activation, inhibition, same reaction] IL12A, IL12B, IL12RB1, IL12RB2, TYK2.
- CD3E is acted on by [activation] GNB1, GNG2.
- CD3E is acted on by [catalysis] CD274, PDCD1, PDCD1LG2, PTPN22.
- CD3E is functionally linked, without direction, to [activation, catalysis, inhibition] PTPRC.
- CD3E is functionally linked, without direction, to [catalysis, inhibition] PTPRJ.
- CD3E is functionally linked, without direction, to [same complex, same reaction, shared input] FYN.
- CD3E is functionally linked, without direction, to [same complex, shared input] B2M, CD1A, CD1B, CD1C, CD1D, CD74, CD8A, CD8B, HLA-A, HLA-B, HLA-C, HLA-DMA, HLA-DOA, HLA-E, HLA-F, HLA-G, HLA-H, SH3BP2, SLA2.
- CD3E is functionally linked, without direction, to [same complex] TRAV3, TRB.
- CD3E is functionally linked, without direction, to [same reaction] MAPK8, STAT4, TBX21.
- CD3E is inhibited by (-) [inhibition] CD101, GNAI1, GNAI2, GNAI3, GNAO1, GNAZ, RGS1.